Organism: Acaryochloris marina (strain MBIC 11017)

Sub-pathway: malonyl-CoA from acetyl-CoA
Step 1 of 1: Acetyl-coenzyme A carboxylase carboxyl transferase subunit alpha, gene accA (AM1_5633), UniProt B0CF67, EC 2.1.3.15
  N(6)-carboxybiotinyl-L-lysyl-[protein] + acetyl-CoA = N(6)-biotinyl-L-lysyl-[protein] + malonyl-CoA [RHEA:54728]
  Location: Cytoplasm
  Evidence for the pathway: by sequence model
Step 1 of 1: Acetyl-coenzyme A carboxylase carboxyl transferase subunit beta, gene accD (AM1_3882), UniProt B0C728, EC 2.1.3.15
  N(6)-carboxybiotinyl-L-lysyl-[protein] + acetyl-CoA = N(6)-biotinyl-L-lysyl-[protein] + malonyl-CoA [RHEA:54728]
  Cofactors: Zn(2+)
  Location: Cytoplasm
  Evidence for the pathway: by sequence model

Pathway: malonyl-CoA biosynthesis (lipid metabolism) in Acaryochloris marina (strain MBIC 11017).
